aceneuramate (cpd39465) in ModelSEED biochemistry

formula C11H18NO9, charge -1; SMILES CC(=O)N[C@@H]([C@@H](O)[C@H](O)[C@H](O)CO)[C@@H](O)CC(=O)C(=O)[O-]; InChIKey KBGAYAKRZNYFFG-BOHATCBPSA-M

Synonyms: (4S,5R,6R,7S,8R)-5-acetamido-4,6,7,8,9-pentahydroxy-2-oxononanoate; 5-acetamido-3,5-dideoxy-D-glycero-D-galacto-non-2-ulosonate; N-acetyl-keto-neuraminate; N-acetyl-keto-neuraminic acid; aldehydo-N-acetylneuraminate; N-acetylneuraminate; Neu5Ac(1-)

MetaCyc CPD0-2701; ChEBI 173083

Formed in:
- N-Acetyl-alpha-neuraminate <=> aceneuramate (rxn56383)
- N-Acetyl-beta-neuraminate <=> aceneuramate (rxn56384)
Consumed in:
- aceneuramate <=> Pyruvate + N-acetyl-D-mannosamine (rxn49535)
- aceneuramate <=> Pyruvate + N-Acetyl-D-mannosamine (rxn60077)